MNXR169837: reaction in the MetaNetX namespace

Reaction: reduced [NADPH--hemoprotein reductase] (MNXM1090405) + (5Z,8Z,11Z,14Z)-eicosatetraenoate (MNXM1107770) + O2 (MNXM735438) = oxidized [NADPH--hemoprotein reductase] (MNXM1090406) + 13-hydroxy-(5Z,8Z,11Z,14Z)-eicosatetraenoate (MNXM33342) + H2O (WATER)
Not balanced or not checked.
Compounds:
- reduced [NADPH--hemoprotein reductase] (MNXM1090405; rheaG:11964)
- (5Z,8Z,11Z,14Z)-eicosatetraenoate (MNXM1107770; chebi:32395), C20H31O2, charge -1, SMILES CCCCC/C=C\C/C=C\C/C=C\C/C=C\CCCC(=O)[O-]
- O2 (MNXM735438; chebi:15379), O2, charge 0, SMILES O=O
- oxidized [NADPH--hemoprotein reductase] (MNXM1090406; rheaG:11965)
- 13-hydroxy-(5Z,8Z,11Z,14Z)-eicosatetraenoate (MNXM33342; chebi:136524), C20H31O3, charge -1, SMILES CCCCC/C=C\C(O)/C=C\C/C=C\C/C=C\CCCC(=O)[O-]
- H2O (WATER; mnx:WATER), H2O, charge 0, SMILES [H]O[H]

The same reaction in each source database:
- Rhea 52292: (5Z,8Z,11Z,14Z)-eicosatetraenoate + reduced [NADPH--hemoprotein reductase] + O2 = 13-hydroxy-(5Z,8Z,11Z,14Z)-eicosatetraenoate + oxidized [NADPH--hemoprotein reductase] + H2O + H(+)
